LHX2: pathway-derived functional interactions
Reactome functional interaction network. Organism: Homo sapiens.

LHX2 inhibits (-) and is acted on by [activation, inhibition] HOXA2.
LHX2 is acted on by [expression control] CTBP2, E2F1, TCF12, ZNF263.
LHX2 is functionally linked, without direction, to [same complex, shared input] EBF1, LDB1.